SynGO synapse annotation of Tenm2
GO-CAM causal activity model. Organism: Rattus norvegicus.
Rationale: The authors use an antibody against the extracellular domain Lasso, a cleaved fragment of teneurin-2 that stays membrane-anchored, for immunoEM of synaptosomes. Fig.4 F,G,I shows the postsynaptic localization. This postsynaptic localization is supported by a biochemical sub-fractionation of synaptosomes shown in Fig.4H. Fig.3 shows the interaction of Lasso/LPH1 in NBa2 cells which supports a membrane localization of Lasso. 22/6/2017 Pim - "extrinsic component" --> Teneurin is cleaved after the TMR on the extracellular side. It is therefore not an integral protein. Yet, it stays membrane anchored as show in Figs. 3-5; this is probably through binding to cell surface proteins. - Accession Q9R1K2-2 was retrieved by BLAST of human lasso protein sequence against rat uniprot proteins. The best scoring reviewed sequence was selected with match score: E-value: 0.0 Score: 13616 Ident.: 97.8% Positives : 99.1% Query Length: 2637 Match Length: 2765 One unreviewed sequence (A0A096P6L6) had marginally better score but this seems to endode an equivalent lasso sequence.. Experimental description: rat brain synaptosomes were used for immunoEM and fractionation. Fig.3 used human Lasso: "Full-length Lasso cDNA (GenBank accession no. JF784339) was reconstructed by conventional cloning from ESTs and fragments obtained by PCR amplification of human brain cDNA (AMS Biotechnology)." Species is disregarded for annotation.
Gene products: Tenm2

Annotated activities:
1. activity of Tenm2 [PMID 21724987]
   occurs in: extrinsic component of postsynaptic membrane (part of glutamatergic synapse (part of cerebral cortex)) [PMID 21724987]